YNR065C (SGD:S000005348)
Organism: Saccharomyces cerevisiae S288C
Type: Gene Ontology causal activity model

Annotated activities:
- YNR065C has no recorded molecular function [GO_REF:0000015]
- YNR065C has no recorded biological process [GO_REF:0000015]
Other statements:
- YNR065C (located in endoplasmic reticulum) [PMID 26928762]